JUNB
Type: protein
Organism: Homo sapiens
Identifier: P17275
Protein name: Transcription factor JunB

Curated causal relations that act on it:
(-)-anisomycin (chemical) up-regulates JUNB by chemical activation.
  Evidence (Other; Homo sapiens; CellSignaling;phospho-JunB (Thr102/Thr104) (D3C6) Rabbit mAb #8053)

MAPK14 (Mitogen-activated protein kinase 14) up-regulates JUNB by phosphorylation at Ser79 (QGSDTGAsLKLASSE).
  Evidence (PMID 15308641; Homo sapiens): These results clearly demonstrate that phosphorylation by p38 kinase is essential for the regulation of dmp1 transcription by junb and p300. phosphorylation of junb at ser-79 was found to be essential for its interaction with p300.

MAPK8 (Mitogen-activated protein kinase 8) up-regulates the activity of JUNB by phosphorylation at Thr104 (GVITTTPtPPGQYFY), Thr102 (SNGVITTtPTPPGQY).
  Evidence (PMID 9889198; Mus musculus): JunB-control of IL-4 expression is mediated by the phosphorylation of JunB at Thr102 and -104 by JNK MAP kinase. The synergy between c-Maf and JunB can be attributed to cooperative DNA binding, which is facilitated by JunB phosphorylation.

DMTF1 (Cyclin-D-binding Myb-like transcription factor 1) increases the expression of JUNB by transcriptional regulation.
  Evidence (PMID 19816943; Mus musculus, C-10 cell): Notably, amphiregulin (Areg), thrombospondin-1 (Tsp-1), JunB, Egr1, adrenomedullin (Adm), Bcl-3 and methyl-CpG binding domain protein 1 (Mbd1) were downregulated in the lungs from Dmp1-null mice while Gas1 and Ect2 genes were upregulated.

MAPK12 (Mitogen-activated protein kinase 12) increases the expression of JUNB by transcriptional regulation (indirect).
  Evidence (PMID 10330170; Homo sapiens): Moreover, in addition to jnk, erk5, p38alpha, and p38gamma were found to stimulate the c-jun promoter by acting on distinct responsive elements.

MAPK14 (Mitogen-activated protein kinase 14) increases the expression of JUNB by transcriptional regulation (indirect).
  Evidence (PMID 10330170; Homo sapiens): Moreover, in addition to jnk, erk5, p38alpha, and p38gamma were found to stimulate the c-jun promoter by acting on distinct responsive elements.

SMAD3/SMAD4 (complex: SMAD3, SMAD4) increases the expression of JUNB by transcriptional regulation (indirect).
  Evidence (PMID 9694870; Homo sapiens): Here we report the identification of Smad Binding Elements (SBEs) composed of the sequence CAGACA in the promoter of the JunB gene, an immediate early gene that is potently induced by TGF-beta, activin, and bone morphogenetic protein (BMP) 2. Two JunB SBEs are arranged as an inverted repeat that is transactivated in response to Smad3 and Smad4 co-overexpression and shows inducible binding of a Smad3- and Smad4-containing complex in nuclear extracts from TGF-beta-treated cells.

MAPK9 (Mitogen-activated protein kinase 9) down-regulates JUNB by binding.
  Evidence (PMID 9405416; Homo sapiens): Jnk targets junb ubiquitination

GSK3B (Glycogen synthase kinase-3 beta) destabilizes JUNB by phosphorylation at Ser251 (QTVPEARsRDATPPV), Thr255 (EARSRDAtPPVSPIN).
  Evidence (PMID 22710716; Homo sapiens, HeLa cell): Thus, JunB phosphorylation at S251 and T255 by GSK3β is primed by phosphorylation at S259 by a yet to-be-identified kinase.Phosphorylation at S251, T255 and S259 is required for JunB degradation.
  Evidence (PMID 25303440; Homo sapiens): GSK-3β phosphorylation of JunB is therefore likely to be one of the critical events determining the difference in collagen deposition between normal and SSc fibroblasts. In contrast, in normal fibroblasts, GSK-3beta is active and targets JunB for proteasomal degradation (XREF_FIG D).

ITCH (E3 ubiquitin-protein ligase Itchy homolog) destabilizes JUNB by polyubiquitination.
  Evidence (PMID 11828324; Mus musculus, T-lymphocyte cell line): Itch promotes Ub conjugation to JunB Molecularly, Itch associated with and induced ubiquitination of JunB, a transcription factor that is involved in TH2 differentiation. However, in Itch−/− T cells under the same conditions, degradation of JunB was markedly delayed.

Integrator complex (complex: INTS11, INTS3, INTS5, INTS8, INTS1, INTS12, INTS4, INTS14, INTS2, INTS9, INTS7, INTS13, INTS10, INTS6) represses the expression of JUNB by transcriptional regulation (indirect).
  Evidence (PMID 25675981; Homo sapiens, HeLa cell): The Integrator complex controls the termination of transcription at diverse classes of gene targets. Following INTS3 or INTS9 knockdown, the levels of SDC4, JUNB, FOSL1, and GADD45B increased, suggesting that the Integrator complex negatively regulates the transcription of these genes.